CREBBP: pathway-derived functional interactions
Reactome functional interaction network. Organism: Homo sapiens.

CREBBP acts on [activation, inhibition] HDAC1.
CREBBP acts on [activation, same complex, same reaction, shared input] STAT1.
CREBBP acts on [activation, same complex, shared input] FOXO1, FOXO4, SKP2, YY1.
CREBBP acts on [activation, same complex] SNIP1.
CREBBP acts on [activation] AR, GTF2A1, GTF3A, H1-4, POLR2, RB1, STAT3, VDR, ZFHX3.
CREBBP acts on [catalysis, same complex, same reaction] CCND1.
CREBBP acts on [catalysis, same complex, shared input] H4C1, TCF7L1, TCF7L2.
CREBBP acts on [catalysis, same reaction] TBXT.
CREBBP acts on [catalysis] AXIN1, DNAJB1, EN1, EN2, HSF1, HSPA1B, MMP7, MYCL, MYCN, PPARD, TP63, TP73.
CREBBP acts on and is inhibited (-) by [activation, catalysis, inhibition] HSPA8.
CREBBP acts on and is inhibited (-) by [activation, inhibition, same complex, same reaction, shared input] NCOA2, NR3C1.
CREBBP acts on and is inhibited (-) by [activation, inhibition, same complex, same reaction] CTBP1, JUN, TLE1.
CREBBP acts on and is inhibited (-) by [activation, inhibition, same complex, shared input] HDAC2, MYB, RELA.
CREBBP acts on and is inhibited (-) by [activation, inhibition, same reaction] TNF.
CREBBP acts on and is inhibited (-) by [activation, inhibition, shared input] HDAC3, NCOR1, NCOR2, RBBP4, RBBP7, SIN3A, SIN3B.
CREBBP acts on and is inhibited (-) by [activation, inhibition] AHRR, BHLHE40, CIPC, CREM, GPS2, MTF1, NFIA, NFIB, NFIC, NR1D1, NR1H2, NR1H3, NR1H4, PIAS4, POU4F1, RPL11, RXRB, SAP18, SAP30, SIK1, SKI, TGFB1, TGIF1, WNT1, WNT10B.
CREBBP acts on and is inhibited (-) by [catalysis, inhibition, same complex, same reaction, shared input] MYC.
CREBBP inhibits (-) [inhibition, same complex, shared input] CTNNB1, MITF.
CREBBP inhibits (-) and is acted on by [activation, inhibition, same reaction] CEBPA.
CREBBP inhibits (-) and is acted on by [activation, inhibition] SIRT1.
CREBBP inhibits and is inhibited by (-) [inhibition, same complex] CITED1.
CREBBP is acted on by [activation, inhibition, same reaction] SP1.
CREBBP is acted on by [activation] AJUBA, AKT1, MAPK14.
CREBBP is acted on by [catalysis, inhibition, same complex, same reaction, shared input] EP300.
CREBBP is acted on by [catalysis, shared input] SUMO1, UBE2I.
CREBBP is functionally linked, without direction, to [activation, catalysis, inhibition, same complex, same reaction, shared input] TP53.
CREBBP is functionally linked, without direction, to [activation, inhibition, same complex, shared input] SMAD4.
CREBBP is functionally linked, without direction, to [activation, inhibition] SMAD2, SMAD3.
CREBBP is functionally linked, without direction, to [catalysis, inhibition] HINT1.
CREBBP is functionally linked, without direction, to [same complex, same reaction, shared input] CARM1, CCNC, CDK19, CDK8, CDKN2A, CEBPB, ESR1, FAM120B, HELZ2, HIF1A, KAT2B, MAFK, MAML1, MAML2, MAML3, MED1, MED10, MED11, MED12, MED13, MED13L, MED14, MED15, MED16, MED17, MED18, MED19, MED20, MED21, MED22, MED23, MED24, MED25, MED26, MED27, MED28, MED29, MED30, MED31, MED4, MED6, MED7, MED8, MED9, NCOA3, NCOA6, NFYA, NFYB, NFYC, NOTCH1, NOTCH3, NPAS2, PPARG, PPARGC1A, PPARGC1B, RBPJ, SMARCA4, SMARCC1, SMARCC2, SMARCD1, SMARCD3, SNW1, TFDP1, TFDP2, THRAP3.
CREBBP is functionally linked, without direction, to [same complex, same reaction] HNF1A, MYOD1, TLE5.
CREBBP is functionally linked, without direction, to [same complex, shared input] ARID1A, ASH2L, ATF4, BCL9, CBFB, CDH2, CITED4, CRY1, CRY2, CSNK1D, CSNK1E, DKFZP761C0417, DPY30, DUX4, E2F5, EP400, EPAS1, FOXM1, FOXO3, GREB1, H3-3A, H3C1, H3C15, HDAC7, HELLS, HIF3A, HLTF, HTT, IRF3, IRF7, KDM6A, KMT2A, KMT2C, KMT2D, LEF1, MAFG, MDM2, MEF2D, NCOA4, NFATC2, NFKB1, NOTCH2, NOTCH4, PAGR1, PAX6, PAXIP1, PER1, PER2, PER3, POLR2A, POLR2B, POLR2C, POLR2D, POLR2E, POLR2F, POLR2G, POLR2H, POLR2I, POLR2J, POLR2K, POLR2L, PRMT1, PTGES2, PYGO1, PYGO2, RARA, RARB, RARG, RBBP5, RUNX1, RUNX3, SMAD1, SMARCA1, SMARCA2, SMARCA5, SMARCAL1, SMARCB1, SMARCD2, SMARCE1, SRCAP, STAT4, TFAP2A, TFAP2B, TFAP2C, TPRX1, TPRX2, TPRXL, UBE2D1, WDR5.
CREBBP is functionally linked, without direction, to [same complex] JMY, PIAS3.
CREBBP is functionally linked, without direction, to [same reaction] ACTL6A, AHR, CCND3, CDK4, CHD9, CREB1, CRTC1, DDIT3, E2F1, E2F3, EBF1, ELF3, ESRRA, FGFR1, FOS, FOXA1, GATA2, HNF4A, KAT2A, KAT5, MAPK1, MEF2C, MSGN1, NPAS4, NRF1, POU2F1, RBM4, RORA, RUVBL1, RUVBL2, SREBF1, SREBF2, SUPT3H, SUPT7L, TADA2B, TAF10, TAF12, TAF9, TFEB, TGS1, TNFRSF1A, TRRAP, WNT3A.
CREBBP is functionally linked, without direction, to [shared input] CABIN1, EED, EZH2, FABP1, FABP4, PCGF2, SUZ12.
CREBBP is inhibited by (-) [inhibition, same complex, same reaction, shared input] ARNT, BMAL1, CLOCK, MAX, NCOA1, PPARA, RXRA, TBL1X, TBL1XR1.
CREBBP is inhibited by (-) [inhibition, same complex, shared input] CITED2, HES1, PARP1.
CREBBP is inhibited by (-) [inhibition, same reaction] ARNT2.
CREBBP is inhibited by (-) [inhibition] CDK5, GATA1, MTA2, NLK.